(R)-Ipsdienol
KEGG compound C20943
Also called: (4R)-2-Methyl-6-methyleneocta-2,7-dien-4-ol

Properties:
  Formula: C10H16O
  Exact mass: 152.1201
  Mol weight: 152.23

Reactions:
  (R)-Ipsdienol + NAD+ <=> Ipsdienone + NADH + H+ (R10918, EC 1.1.1.386)
  (R)-Ipsdienol + NADP+ <=> Ipsdienone + NADPH + H+ (R10919, EC 1.1.1.386)
  Myrcene + [Reduced NADPH---hemoprotein reductase] + Oxygen <=> (R)-Ipsdienol + [Oxidized NADPH---hemoprotein reductase] + H2O (R11055, EC 1.14.14.31)

Pathways:
  Monoterpenoid biosynthesis (map00902)
  Biosynthesis of secondary metabolites (map01110)

Classification:
  Lipids > PR  Prenol lipids > PR01 Isoprenoids > PR0102 C10 isoprenoids (monoterpenes) > PR010201 Acyclic monoterpenoids

Cross-references:
  CAS: 60894-97-5
  PubChem: 254741405
  LIPIDMAPS: LMPR0102010026
